A compound

Properties
- Formula: C7H8O4
- Exact mass: 156.0423
- Mol weight: 156.14

Reactions
- this compound + NAD+ <=> Catechol + NADH + CO2 + H+ (R00813, EC 1.3.1.25)
- Benzoate + NADH + H+ + Oxygen <=> this compound + NAD+ (R05621, EC 1.14.12.10)
- Benzoate + NADPH + H+ + Oxygen <=> this compound + NADP+ (R05622, EC 1.14.12.10)

Pathways
- Benzoate degradation (map00362)
- Metabolic pathways (map01100)
- Microbial metabolism in diverse environments (map01120)
- Degradation of aromatic compounds (map01220)

Modules
- Benzoate degradation, benzoate => catechol / methylbenzoate => methylcatechol (M00551)

The compound described above: (1R,6S)-1,6-Dihydroxycyclohexa-2,4-diene-1-carboxylate
KEGG compound C06321
Also called: cis-1,2-Dihydroxycyclohexa-3,5-diene-1-carboxylate; cis-1,6-Dihydroxy-2,4-cyclohexadiene-1-carboxylic acid

Cross-references
- PubChem: 8557
- NIKKAJI: J1.936.395C
